ADRB2: innate immunity interactions
Curated in InnateDB. Organism: Homo sapiens.

ADRB2 physically associates with ACAD9 (physical association). affinity chromatography technology, epithelial cell, embryonic kidney cell line, PMID 23798571
ADRB2 physically associates with ACSL3 (physical association). affinity chromatography technology, epithelial cell, embryonic kidney cell line, PMID 23798571
ADRB2 physically associates with ACTG1 (physical association). affinity chromatography technology, epithelial cell, embryonic kidney cell line, PMID 23798571
ADRB2 physically associates with ADRB3 (physical association). bioluminescence resonance energy transfer, epithelial cell, embryonic kidney cell line, PMID 15123695
ADRB2 physically associates with AGK (physical association). affinity chromatography technology, epithelial cell, embryonic kidney cell line, PMID 23798571
ADRB2 physically associates with AGPS (physical association). affinity chromatography technology, epithelial cell, embryonic kidney cell line, PMID 23798571
ADRB2 physically associates with AIFM1 (physical association). coimmunoprecipitation, epithelial cell, embryonic kidney cell line, PMID 23798571
ADRB2 physically associates with AKAP12 (physical association). coimmunoprecipitation, epithelial cell, carcinoma cell, PMID 11309381
ADRB2 physically associates with AKAP12 (physical association). coimmunoprecipitation, epithelial cell, carcinoma cell, PMID 9880537
ADRB2 physically associates with AKAP5 (physical association). coimmunoprecipitation, epithelial cell, embryonic kidney cell line, PMID 10753752
ADRB2 physically associates with ALDH18A1 (P5CS) (physical association). coimmunoprecipitation, epithelial cell, embryonic kidney cell line, PMID 23798571
ADRB2 physically associates with ALDH1B1 (physical association). affinity chromatography technology, epithelial cell, embryonic kidney cell line, PMID 23798571
ADRB2 physically associates with ALDH3A2 (physical association). affinity chromatography technology, epithelial cell, embryonic kidney cell line, PMID 23798571
ADRB2 physically associates with AMFR (physical association). affinity chromatography technology, epithelial cell, embryonic kidney cell line, PMID 23798571
ADRB2 physically associates with ATP1A1 (physical association). coimmunoprecipitation, epithelial cell, embryonic kidney cell line, PMID 23798571
ADRB2 physically associates with ATP2A2 (physical association). affinity chromatography technology, epithelial cell, embryonic kidney cell line, PMID 23798571
ADRB2 physically associates with ATP2B4 (physical association). coimmunoprecipitation, epithelial cell, embryonic kidney cell line, PMID 23798571
ADRB2 physically associates with ATP2C1 (physical association). affinity chromatography technology, epithelial cell, embryonic kidney cell line, PMID 23798571
ADRB2 physically associates with ATP5A1 (physical association). affinity chromatography technology, epithelial cell, embryonic kidney cell line, PMID 23798571
ADRB2 physically associates with ATP5B (physical association). affinity chromatography technology, epithelial cell, embryonic kidney cell line, PMID 23798571
ADRB2 physically associates with ATP5C1 (physical association). affinity chromatography technology, epithelial cell, embryonic kidney cell line, PMID 23798571
ADRB2 physically associates with ATP5F1 (physical association). affinity chromatography technology, epithelial cell, embryonic kidney cell line, PMID 23798571
ADRB2 physically associates with ATP5H (physical association). affinity chromatography technology, epithelial cell, embryonic kidney cell line, PMID 23798571
ADRB2 physically associates with ATP5L (physical association). affinity chromatography technology, epithelial cell, embryonic kidney cell line, PMID 23798571
ADRB2 physically associates with ATP5O (physical association). coimmunoprecipitation, epithelial cell, embryonic kidney cell line, PMID 23798571
ADRB2 physically associates with C1QBP (physical association). affinity chromatography technology, epithelial cell, embryonic kidney cell line, PMID 23798571
ADRB2 physically associates with CANX (physical association). affinity chromatography technology, epithelial cell, embryonic kidney cell line, PMID 23798571
ADRB2 physically associates with CCT5 (physical association). affinity chromatography technology, epithelial cell, embryonic kidney cell line, PMID 23798571
ADRB2 physically associates with CNNM3 (physical association). affinity chromatography technology, epithelial cell, embryonic kidney cell line, PMID 23798571
ADRB2 physically associates with COMT (physical association). affinity chromatography technology, epithelial cell, embryonic kidney cell line, PMID 23798571
ADRB2 physically associates with DAD1 (physical association). affinity chromatography technology, epithelial cell, embryonic kidney cell line, PMID 23798571
ADRB2 physically associates with DDOST (physical association). coimmunoprecipitation, epithelial cell, embryonic kidney cell line, PMID 23798571
ADRB2 physically associates with DDX39A (physical association). coimmunoprecipitation, epithelial cell, embryonic kidney cell line, PMID 23798571
ADRB2 physically associates with DLAT (physical association). affinity chromatography technology, epithelial cell, embryonic kidney cell line, PMID 23798571
ADRB2 physically associates with DNAJB11 (physical association). coimmunoprecipitation, epithelial cell, embryonic kidney cell line, PMID 23798571
ADRB2 physically associates with DSG2 (physical association). affinity chromatography technology, epithelial cell, embryonic kidney cell line, PMID 23798571
ADRB2 physically associates with DYNC1H1 (physical association). coimmunoprecipitation, epithelial cell, embryonic kidney cell line, PMID 23798571
ADRB2 physically associates with EEF1A1 (physical association). coimmunoprecipitation, epithelial cell, embryonic kidney cell line, PMID 23798571
ADRB2 physically associates with EEF1B2 (physical association). coimmunoprecipitation, epithelial cell, embryonic kidney cell line, PMID 23798571
ADRB2 physically associates with EEF1D (physical association). coimmunoprecipitation, epithelial cell, embryonic kidney cell line, PMID 23798571
ADRB2 physically associates with EEF1G (physical association). coimmunoprecipitation, epithelial cell, embryonic kidney cell line, PMID 23798571
ADRB2 physically associates with EEF2 (physical association). coimmunoprecipitation, epithelial cell, embryonic kidney cell line, PMID 23798571
ADRB2 physically associates with EIF2B1 (physical association). anti tag coimmunoprecipitation, epithelial cell, embryonic kidney cell line, PMID 9235896
ADRB2 physically associates with EIF2B1 (physical association). coimmunoprecipitation, epithelial cell, embryonic kidney cell line, PMID 9235896
ADRB2 physically associates with EIF2B1 (physical association). pull down, PMID 9235896
ADRB2 physically associates with EIF4A1 (physical association). coimmunoprecipitation, epithelial cell, embryonic kidney cell line, PMID 23798571
ADRB2 physically associates with ETFB (physical association). coimmunoprecipitation, epithelial cell, embryonic kidney cell line, PMID 23798571
ADRB2 physically associates with FKBP8 (physical association). coimmunoprecipitation, epithelial cell, embryonic kidney cell line, PMID 23798571
ADRB2 physically associates with GAPDH (physical association). coimmunoprecipitation, epithelial cell, embryonic kidney cell line, PMID 23798571
ADRB2 physically associates with GCDH (physical association). coimmunoprecipitation, epithelial cell, embryonic kidney cell line, PMID 23798571
ADRB2 physically associates with GFM1 (physical association). coimmunoprecipitation, epithelial cell, embryonic kidney cell line, PMID 23798571
ADRB2 physically associates with GNAI3 (physical association). coimmunoprecipitation, epithelial cell, embryonic kidney cell line, PMID 23798571
ADRB2 physically associates with GNB2L1 (physical association). coimmunoprecipitation, epithelial cell, embryonic kidney cell line, PMID 23798571
ADRB2 physically associates with HADHB (physical association). coimmunoprecipitation, epithelial cell, embryonic kidney cell line, PMID 23798571
ADRB2 physically associates with HLA-C (physical association). coimmunoprecipitation, epithelial cell, embryonic kidney cell line, PMID 23798571
ADRB2 physically associates with HNRNPA2B1 (physical association). coimmunoprecipitation, epithelial cell, embryonic kidney cell line, PMID 23798571
ADRB2 physically associates with HNRNPF (physical association). coimmunoprecipitation, epithelial cell, embryonic kidney cell line, PMID 23798571
ADRB2 physically associates with HNRNPH1 (physical association). coimmunoprecipitation, epithelial cell, embryonic kidney cell line, PMID 23798571
ADRB2 physically associates with HNRNPH2 (physical association). coimmunoprecipitation, epithelial cell, embryonic kidney cell line, PMID 23798571
ADRB2 physically associates with HNRNPK (physical association). coimmunoprecipitation, epithelial cell, embryonic kidney cell line, PMID 23798571
ADRB2 physically associates with HNRNPU (physical association). coimmunoprecipitation, epithelial cell, embryonic kidney cell line, PMID 23798571
ADRB2 physically associates with HSD17B12 (physical association). coimmunoprecipitation, epithelial cell, embryonic kidney cell line, PMID 23798571
ADRB2 physically associates with HSD17B4 (physical association). coimmunoprecipitation, epithelial cell, embryonic kidney cell line, PMID 23798571
ADRB2 physically associates with HSDL2 (physical association). coimmunoprecipitation, epithelial cell, embryonic kidney cell line, PMID 23798571
ADRB2 physically associates with HSP90B1 (physical association). coimmunoprecipitation, epithelial cell, embryonic kidney cell line, PMID 23798571
ADRB2 physically associates with HSPA5 (physical association). coimmunoprecipitation, epithelial cell, embryonic kidney cell line, PMID 23798571
ADRB2 physically associates with HSPA8 (physical association). coimmunoprecipitation, epithelial cell, embryonic kidney cell line, PMID 23798571
ADRB2 physically associates with HSPA9 (physical association). coimmunoprecipitation, epithelial cell, embryonic kidney cell line, PMID 23798571
ADRB2 physically associates with IARS2 (physical association). coimmunoprecipitation, epithelial cell, embryonic kidney cell line, PMID 23798571
ADRB2 physically associates with IDH2 (physical association). coimmunoprecipitation, epithelial cell, embryonic kidney cell line, PMID 23798571
ADRB2 physically associates with IDH3A (physical association). coimmunoprecipitation, epithelial cell, embryonic kidney cell line, PMID 23798571
ADRB2 physically associates with IDH3B (physical association). coimmunoprecipitation, epithelial cell, embryonic kidney cell line, PMID 23798571
ADRB2 physically associates with IDH3G (physical association). coimmunoprecipitation, epithelial cell, embryonic kidney cell line, PMID 23798571
ADRB2 physically associates with ILVBL (physical association). coimmunoprecipitation, epithelial cell, embryonic kidney cell line, PMID 23798571
ADRB2 physically associates with KCNJ3 (physical association). coimmunoprecipitation, epithelial cell, embryonic kidney cell line, PMID 12297500
ADRB2 physically associates with KCNJ5 (physical association). coimmunoprecipitation, epithelial cell, embryonic kidney cell line, PMID 12297500
ADRB2 physically associates with KCNJ6 (physical association). coimmunoprecipitation, epithelial cell, embryonic kidney cell line, PMID 12297500
ADRB2 physically associates with KPNB1 (physical association). coimmunoprecipitation, epithelial cell, embryonic kidney cell line, PMID 23798571
ADRB2 physically associates with KRT1 (physical association). coimmunoprecipitation, epithelial cell, embryonic kidney cell line, PMID 23798571
ADRB2 physically associates with KRT10 (physical association). coimmunoprecipitation, epithelial cell, embryonic kidney cell line, PMID 23798571
ADRB2 physically associates with KRT2 (physical association). coimmunoprecipitation, epithelial cell, embryonic kidney cell line, PMID 23798571
ADRB2 physically associates with KRT5 (physical association). coimmunoprecipitation, epithelial cell, embryonic kidney cell line, PMID 23798571
ADRB2 physically associates with KRT9 (physical association). coimmunoprecipitation, epithelial cell, embryonic kidney cell line, PMID 23798571
ADRB2 physically associates with LMNB1 (physical association). coimmunoprecipitation, epithelial cell, embryonic kidney cell line, PMID 23798571
ADRB2 physically associates with LONP1 (physical association). coimmunoprecipitation, epithelial cell, embryonic kidney cell line, PMID 23798571
ADRB2 physically associates with LPCAT1 (physical association). affinity chromatography technology, epithelial cell, embryonic kidney cell line, PMID 23798571
ADRB2 physically associates with LRPPRC (physical association). coimmunoprecipitation, epithelial cell, embryonic kidney cell line, PMID 23798571
ADRB2 physically associates with MCCC2 (physical association). coimmunoprecipitation, epithelial cell, embryonic kidney cell line, PMID 23798571
ADRB2 physically associates with MRPL12 (physical association). coimmunoprecipitation, epithelial cell, embryonic kidney cell line, PMID 23798571
ADRB2 physically associates with MTHFD1 (physical association). coimmunoprecipitation, epithelial cell, embryonic kidney cell line, PMID 23798571
ADRB2 physically associates with MTHFD1L (physical association). coimmunoprecipitation, epithelial cell, embryonic kidney cell line, PMID 23798571
ADRB2 physically associates with NDUFA4 (physical association). coimmunoprecipitation, epithelial cell, embryonic kidney cell line, PMID 23798571
ADRB2 physically associates with NDUFA5 (physical association). coimmunoprecipitation, epithelial cell, embryonic kidney cell line, PMID 23798571
ADRB2 physically associates with NDUFS2 (physical association). coimmunoprecipitation, epithelial cell, embryonic kidney cell line, PMID 23798571
ADRB2 physically associates with NDUFS3 (physical association). coimmunoprecipitation, epithelial cell, embryonic kidney cell line, PMID 23798571
ADRB2 physically associates with NDUFV1 (physical association). coimmunoprecipitation, epithelial cell, embryonic kidney cell line, PMID 23798571
ADRB2 physically associates with NPLOC4 (physical association). coimmunoprecipitation, epithelial cell, embryonic kidney cell line, PMID 23798571
ADRB2 physically associates with NSF (physical association). coimmunoprecipitation, epithelial cell, embryonic kidney cell line, PMID 23798571
ADRB2 physically associates with NUP155 (physical association). coimmunoprecipitation, epithelial cell, embryonic kidney cell line, PMID 23798571
ADRB2 physically associates with NUP210 (physical association). coimmunoprecipitation, epithelial cell, embryonic kidney cell line, PMID 23798571
ADRB2 physically associates with NUP93 (physical association). coimmunoprecipitation, epithelial cell, embryonic kidney cell line, PMID 23798571
ADRB2 physically associates with OAT (physical association). coimmunoprecipitation, epithelial cell, embryonic kidney cell line, PMID 23798571
ADRB2 physically associates with PC (physical association). coimmunoprecipitation, epithelial cell, embryonic kidney cell line, PMID 23798571
ADRB2 physically associates with PCBP1 (physical association). coimmunoprecipitation, epithelial cell, embryonic kidney cell line, PMID 23798571
ADRB2 physically associates with PCBP2 (physical association). coimmunoprecipitation, epithelial cell, embryonic kidney cell line, PMID 23798571
ADRB2 physically associates with PDHA1 (physical association). coimmunoprecipitation, epithelial cell, embryonic kidney cell line, PMID 23798571
ADRB2 physically associates with PDHB (physical association). coimmunoprecipitation, epithelial cell, embryonic kidney cell line, PMID 23798571
ADRB2 physically associates with PDIA6 (physical association). coimmunoprecipitation, epithelial cell, embryonic kidney cell line, PMID 23798571
ADRB2 physically associates with PGRMC1 (physical association). coimmunoprecipitation, epithelial cell, embryonic kidney cell line, PMID 23798571
ADRB2 physically associates with PHB2 (physical association). coimmunoprecipitation, epithelial cell, embryonic kidney cell line, PMID 23798571
ADRB2 physically associates with PON2 (physical association). coimmunoprecipitation, epithelial cell, embryonic kidney cell line, PMID 23798571
ADRB2 physically associates with PPP3CA (physical association). coimmunoprecipitation, epithelial cell, carcinoma cell, PMID 9880537
ADRB2 physically associates with PRKACA (physical association). coimmunoprecipitation, epithelial cell, embryonic kidney cell line, PMID 10753752
ADRB2 physically associates with RAB18 (physical association). coimmunoprecipitation, epithelial cell, embryonic kidney cell line, PMID 23798571
ADRB2 physically associates with RAN (physical association). coimmunoprecipitation, epithelial cell, embryonic kidney cell line, PMID 23798571
ADRB2 physically associates with RANBP2 (physical association). coimmunoprecipitation, epithelial cell, embryonic kidney cell line, PMID 23798571
ADRB2 physically associates with RPLP1 (physical association). coimmunoprecipitation, epithelial cell, embryonic kidney cell line, PMID 23798571
ADRB2 physically associates with RPN1 (physical association). coimmunoprecipitation, epithelial cell, embryonic kidney cell line, PMID 23798571
ADRB2 physically associates with RPN2 (physical association). coimmunoprecipitation, epithelial cell, embryonic kidney cell line, PMID 23798571
ADRB2 physically associates with RPS5 (physical association). coimmunoprecipitation, epithelial cell, embryonic kidney cell line, PMID 23798571
ADRB2 physically associates with SDHA (physical association). coimmunoprecipitation, epithelial cell, embryonic kidney cell line, PMID 23798571
ADRB2 physically associates with SEC22B (physical association). coimmunoprecipitation, epithelial cell, embryonic kidney cell line, PMID 23798571
ADRB2 physically associates with SEC61A1 (physical association). coimmunoprecipitation, epithelial cell, embryonic kidney cell line, PMID 23798571
ADRB2 physically associates with SERPINH1 (physical association). coimmunoprecipitation, epithelial cell, embryonic kidney cell line, PMID 23798571
ADRB2 physically associates with SHMT2 (physical association). coimmunoprecipitation, epithelial cell, embryonic kidney cell line, PMID 23798571
ADRB2 physically associates with SLC1A5 (physical association). coimmunoprecipitation, epithelial cell, embryonic kidney cell line, PMID 23798571
ADRB2 physically associates with SLC25A10 (physical association). coimmunoprecipitation, epithelial cell, embryonic kidney cell line, PMID 23798571
ADRB2 physically associates with SLC25A11 (physical association). coimmunoprecipitation, epithelial cell, embryonic kidney cell line, PMID 23798571
ADRB2 physically associates with SLC25A13 (physical association). coimmunoprecipitation, epithelial cell, embryonic kidney cell line, PMID 23798571
ADRB2 physically associates with SLC25A3 (physical association). coimmunoprecipitation, epithelial cell, embryonic kidney cell line, PMID 23798571
ADRB2 physically associates with SLC25A5 (physical association). coimmunoprecipitation, epithelial cell, embryonic kidney cell line, PMID 23798571
ADRB2 physically associates with SLC25A6 (physical association). coimmunoprecipitation, epithelial cell, embryonic kidney cell line, PMID 23798571
ADRB2 physically associates with SLC39A14 (physical association). coimmunoprecipitation, epithelial cell, embryonic kidney cell line, PMID 23798571
ADRB2 physically associates with SLC3A2 (physical association). coimmunoprecipitation, epithelial cell, embryonic kidney cell line, PMID 23798571
ADRB2 physically associates with SLC9A3R1 (physical association). pull down, PMID 9560162
ADRB2 physically associates with SLC9A3R2 (physical association). coimmunoprecipitation, epithelial cell, embryonic kidney cell line, PMID 23798571
ADRB2 physically associates with SLC9A3R2 (physical association). far western blotting, PMID 9671706
ADRB2 physically associates with SLIRP (physical association). coimmunoprecipitation, epithelial cell, embryonic kidney cell line, PMID 23798571
ADRB2 physically associates with SPTLC1 (physical association). coimmunoprecipitation, epithelial cell, embryonic kidney cell line, PMID 23798571
ADRB2 physically associates with SRC (physical association). anti tag coimmunoprecipitation, fibroblast, kidney, PMID 11013230
ADRB2 physically associates with SRPRB (physical association). coimmunoprecipitation, epithelial cell, embryonic kidney cell line, PMID 23798571
ADRB2 physically associates with SSR4 (physical association). coimmunoprecipitation, epithelial cell, embryonic kidney cell line, PMID 23798571
ADRB2 physically associates with STK38L (physical association). coimmunoprecipitation, epithelial cell, embryonic kidney cell line, PMID 23798571
ADRB2 physically associates with STOML2 (physical association). coimmunoprecipitation, epithelial cell, embryonic kidney cell line, PMID 23798571
ADRB2 physically associates with SYNJ2BP (physical association). coimmunoprecipitation, epithelial cell, embryonic kidney cell line, PMID 23798571
ADRB2 physically associates with TARDBP (physical association). coimmunoprecipitation, epithelial cell, embryonic kidney cell line, PMID 23798571
ADRB2 physically associates with TFRC (physical association). coimmunoprecipitation, epithelial cell, embryonic kidney cell line, PMID 23798571
ADRB2 physically associates with TIMM50 (physical association). coimmunoprecipitation, epithelial cell, embryonic kidney cell line, PMID 23798571
ADRB2 physically associates with TM9SF3 (physical association). coimmunoprecipitation, epithelial cell, embryonic kidney cell line, PMID 23798571
ADRB2 physically associates with TMEM33 (physical association). coimmunoprecipitation, epithelial cell, embryonic kidney cell line, PMID 23798571
ADRB2 physically associates with TMX1 (physical association). coimmunoprecipitation, epithelial cell, embryonic kidney cell line, PMID 23798571
ADRB2 physically associates with TRAP1 (physical association). coimmunoprecipitation, epithelial cell, embryonic kidney cell line, PMID 23798571
ADRB2 physically associates with TTN (physical association). coimmunoprecipitation, epithelial cell, embryonic kidney cell line, PMID 23798571
ADRB2 physically associates with TUBA1A (physical association). coimmunoprecipitation, epithelial cell, embryonic kidney cell line, PMID 23798571
ADRB2 physically associates with TUBA1B (physical association). coimmunoprecipitation, epithelial cell, embryonic kidney cell line, PMID 23798571
ADRB2 physically associates with TUBB (physical association). coimmunoprecipitation, epithelial cell, embryonic kidney cell line, PMID 23798571
ADRB2 physically associates with TUFM (physical association). coimmunoprecipitation, epithelial cell, embryonic kidney cell line, PMID 23798571
ADRB2 physically associates with UBXN8 (physical association). coimmunoprecipitation, epithelial cell, embryonic kidney cell line, PMID 23798571
ADRB2 physically associates with UFD1L (physical association). coimmunoprecipitation, epithelial cell, embryonic kidney cell line, PMID 23798571
ADRB2 physically associates with UQCRC2 (physical association). coimmunoprecipitation, epithelial cell, embryonic kidney cell line, PMID 23798571
ADRB2 physically associates with VCP (physical association). coimmunoprecipitation, epithelial cell, embryonic kidney cell line, PMID 23798571
GRK5 phosphorylates ADRB2 (phosphorylation reaction; ADRB2 as enzyme target, GRK5 as enzyme). protein kinase assay, PMID 8288567
GRK5 phosphorylates ADRB2 (phosphorylation reaction; ADRB2 as enzyme target, GRK5 as enzyme). protein kinase assay, PMID 8662852
OPRD1 physically associates with ADRB2 (physical association). coimmunoprecipitation, epithelial cell, embryonic kidney cell line, PMID 11278447
SLC9A3R1 (EBP50) physically associates with ADRB2 (physical association). pull down, PMID 15452121
SLC9A3R1 (NHERF) physically associates with ADRB2 (physical association). x-ray crystallography, PMID 11882663
SNX1 physically associates with ADRB2 (physical association). pull down, PMID 15452121